9-lipoxygenase and 9-allene oxide synthase pathway (MetaCyc pathway)

5 reactions in ModelSEED biochemistry, ordered through shared intermediates.

1. O2 + Linoleate => 9(S)-HPOD
  linoleate:oxygen 9-oxidoreductase, rxn04863; EC 1.13.11.58
2. 9(S)-HPOD => H2O + 9,10-EOD
  RXN-8499.c, rxn24961
3. O2 + Linolenate => 9(S)-HPOT
  R07864, rxn07654; EC 1.13.11.-, 1.13.11.12, 1.13.11.58
4. 9(S)-HPOT => H2O + 9,10-EOT
  R07865, rxn07655; EC 4.2.1.92
5. 10-oxo-9-hydroxy-12Z-octadecenoic acid => H2O + 9,10-EOD
  RXN-8501.c, rxn24962

Classes: Fatty Acid Derivative Biosynthesis; Secondary Metabolite Biosynthesis

Contained in: superpathway of lipoxygenase